BOK-AS1 (Homo sapiens): relations recorded in Comparative Toxicogenomics Database

BOK-AS1 is affected by Aflatoxin B2 alpha [PMID 30157460]; sodium arsenite [PMID 29301061, 32844245].